Pyrimidine Biosynthesis in Homo sapiens
Subsystem of Bordbar2011_TissueSpecific-Adipocyte_MetabolicNetwork (BioModels MODEL1111070000), a genome-scale metabolic model of Homo sapiens. It holds 1 reaction and 2 genes.

- ATP + L-Glutamine + H2O + UTP -> ADP + CTP + L-Glutamate + 2 H+ + Phosphate in the cytoplasm. CTP synthase (glutamine) (EC 6.3.4.2), encoded by NM_019857.3 or NM_175859.1.

Genes: NM_019857.3, NM_175859.1